Type: protein
Organism: Homo sapiens

Curated causal relations that act on it:
HSP90AA1 (Heat shock protein HSP 90-alpha) stabilizes [this protein] by binding.
  Evidence (PMID 24610907; Homo sapiens, MDA-MB-231 cell): We demonstrate that TRAF6 ubiquitinates the proform of AEP through K63-linked polyubiquitin, reversible by USP17, and forms a complex with HSP90α to subsequently promote pro-AEP intracellular stability as well as secretion. We now present evidence that AEP is a substrate for TRAF6 ubiquitination, resulting in AEP/TRAF6/HSP90α complex formation.

SRPK2 (SRSF protein kinase 2) up-regulates the activity of [this protein] by phosphorylation at Ser226 (CYYDEKRsTYLGDWY).
  Evidence (PMID 28826672; Rattus norvegicus, neuron): Here we report that serine-arginine protein kinase 2 (SRPK2) phosphorylates delta-secretase and enhances its enzymatic activity. SRPK2 phosphorylates serine 226 on delta-secretase and accelerates its autocatalytic cleavage, leading to its cytoplasmic translocation and escalated enzymatic activities.

TRAF6 (TNF receptor-associated factor 6) stabilizes [this protein] by polyubiquitination.
  Evidence (PMID 24610907; Homo sapiens, MDA-MB-231 cell): We demonstrate that TRAF6 ubiquitinates the proform of AEP through K63-linked polyubiquitin, reversible by USP17, and forms a complex with HSP90α to subsequently promote pro-AEP intracellular stability as well as secretion. We now present evidence that AEP is a substrate for TRAF6 ubiquitination, resulting in AEP/TRAF6/HSP90α complex formation.

USP17L2 (Ubiquitin carboxyl-terminal hydrolase 17) destabilizes [this protein] by deubiquitination.
  Evidence (PMID 24610907; Homo sapiens, MDA-MB-231 cell): We demonstrate that TRAF6 ubiquitinates the proform of AEP through K63-linked polyubiquitin, reversible by USP17, and forms a complex with HSP90α to subsequently promote pro-AEP intracellular stability as well as secretion. We now present evidence that AEP is a substrate for TRAF6 ubiquitination, resulting in AEP/TRAF6/HSP90α complex formation.

Regulated entity: LGMN
Identifier: Q99538
Protein name: Legumain